Pathway figure: Signaling pathway mediated by OX1R–kappa opioid receptor (KOR) heterodimers
Paper: The Orexin/Receptor System: Molecular Mechanism and Therapeutic Potential for Neurological Diseases. Chunmei Wang, et al. Front Mol Neurosci. 2018;11:220. PMC6031739, F4
Automatic matches of the figure's words to Mus musculus gene names (unchecked): gs, Gs, ac

Caption: Schematic change in signaling pathway mediated by OX1R–kappa opioid receptor (KOR) heterodimers. OX1R mainly activates the Gq subtype, which subsequently induces a downstream cascade response. KOR binds the Gi subtype, which inhibits the activity of cAMP and p-CREB. The dimerization of OX1R and KOR changes the primary signaling pathway, but activates Gαs subtypes, which increase the activity of cAMP and p-CREB.
